Organism: Saccharomyces cerevisiae S288C
Source: YeastCyc 27.5

Reactions in order:
1. glycerone phosphate + NADH + H+ => NAD+ + sn-glycerol 3-phosphate (EC 1.1.1.8)
   enzyme: glycerol-3-phosphate dehydrogenase (NAD+), encoded by GPD2 (YOL059W)
   enzyme: glycerol-3-phosphate dehydrogenase, encoded by GUT2 (YIL155C)
   enzyme: glycerol 3-phosphate dehydrogenase, encoded by GPD1 (YDL022W); inhibited by β-D-fructose 1,6-bisphosphate (competitive), ADP, NAD+ (competitive), ATP; Km glycerone phosphate 540 µM, NADH 230 µM; evidence: experimental, PMID 1499720
2. glycerol 1-phosphate + H2O => phosphate + glycerol (EC 3.1.3.21)
   enzyme: glycerol-1-phosphatase, encoded by GPP1 (YIL053W); Km glycerol 1-phosphate 3100 µM; evidence: experimental, PMID 8662716
   enzyme: glycerol-1-phosphatase, encoded by GPP2 (YER062C); Km glycerol 1-phosphate 3900 µM; evidence: experimental, PMID 8662716

Genes (5): GPD2, GUT2, GPD1, GPP1, GPP2

Pathway name: glycerol biosynthesis

Identifier: PWY3O-48
Pathway class: Fatty Acid and Lipid Biosynthesis
Evidence: computational, experimental
References: PMID 12200299, 11058591, 8662716, 10705374, 8979347, 14618562
